# 2'-Hydroxybiphenyl-2-sulfinate
KEGG compound C06742
Also called: 2-(2-Hydroxyphenyl)benzenesulfinate

## Properties
Formula: C12H10O3S
Exact mass: 234.0351
Mol weight: 234.27

## Reactions
2'-Hydroxybiphenyl-2-sulfinate + H2O <=> 2-Hydroxybiphenyl + Sulfite (R07311, EC 3.13.1.3)
Dibenzothiophene-5,5-dioxide + Reduced FMN + Oxygen + NADH <=> 2'-Hydroxybiphenyl-2-sulfinate + FMN + H2O + NAD+ + H+ (R11164, EC 1.14.14.22)
Dibenzothiophene-5,5-dioxide + FMN-N5-peroxide <=> 2'-Hydroxybiphenyl-2-sulfinate + FMN-N5-oxide (R12538, EC 1.14.14.22)

## Cross-references
CAS: 77136-31-3
PubChem: 8964
PDB-CCD: OBP[PDBj]
NIKKAJI: J988.248K
